# Loxl2
Organism: Mus musculus
Protein name: Lysyl oxidase homolog 2

Ligands in cell-cell communication lists:
1. Prl3d1 (Prolactin-3D1): listed by Yuzwa 2016